Reactions and enzymes of one metabolic pathway
1. malonyl-CoA + formononetin 7-O-glucoside = CoA + formononetin 7-O-glucoside-6''-O-malonylester
   enzyme: isoflavone-7-O-beta-glucoside 6''-O-malonyltransferase (EC 2.3.1.115)
   note: natural substrates
   ids: KEGG R07731; MetaCyc RXN-4762; BRENDA BS320324
2. UDP-glucose + formononetin = UDP + formononetin 7-O-beta-D-glucoside
   enzyme: isoflavone 7-O-glucosyltransferase (EC 2.4.1.170) [Homo sapiens UGT3A1, UGT3A2; Mus musculus Ugt3a1, Ugt3a2]; phenol beta-glucosyltransferase (EC 2.4.1.35)
   note: natural substrates
   ids: KEGG R07729; MetaCyc RXN-4761; BRENDA BS322256
3. formononetin 7-O-beta-D-glucopyranoside + H2O = formononetin + beta-D-glucopyranose
   enzyme: glycosylceramidase (EC 3.2.1.62) [Homo sapiens LCT]; beta-apiosyl-beta-glucosidase (EC 3.2.1.161); beta-glucosidase (EC 3.2.1.21) [Homo sapiens GBA3; Escherichia coli K-12 bglX; Arabidopsis thaliana BGLU1, BGLU2, BGLU3, BGLU4, BGLU5, BGLU6, BGLU7, BGLU8, BGLU9, BGLU10, BGLU11, BGLU12]
   note: natural substrates
   ids: MetaCyc RXN-4764; SABIO-RK 14396; BRENDA BS379734
4. formononetin-7-O-glucoside-6''-malonate + H2O = H+ + malonate + ononin
   enzyme: no enzyme assigned
   note: natural substrates
   ids: MetaCyc RXN-4763
Gene names in square brackets are Swiss-Prot proteins with that EC number.

Pathway: formononetin conjugates interconversion (MetaCyc pathway; reactions matched in BKMS-react)